Reaction: H2O + Meso-Cystine <-> Pyruvate + NH3 + 3-Disulfanyl-D-alanine (SABIO-RK)

Synechocystis sp.: dimethylpropiothetin dethiomethylase (EC 4.4.1.3), Q9ZHG9. Source: Evidence for cysteine persulfide as reaction product of L-Cyst(e)ine C-S-lyase (C-DES) from Synechocystis. Analyses using cystine analogues and recombinant C-DES (PMID 9867829).
  H2O + Meso-Cystine => 3-Disulfanyl-D-alanine + NH3 + Pyruvate; rate law Michaelis-Menten; recombinant; pH 7.3, 30 °C; Km(Meso-Cystine) 0.0022 M, kcat/Km(Meso-Cystine) 1.3e+04 M^-1 s^-1, kcat 29 s^-1, concentration(unknown compound) 0.003 to 0.02 mg/ml